Ganglioside GalGalNAc-GM1b(NeuGc)(d20:1(4E))

SwissLipids class SLM:000758545.
Synonyms: beta-D-galactosyl-(1->3)-N-acetyl-beta-D-galactosaminyl-(1->4)-[alpha-N-glycoloylneuraminosyl-(2->3)]-beta-D-galactosyl-(1->3)-N-acetyl-beta-D-galactosaminyl-(1->4)-beta-D-galactosyl-(1->4)-beta-D-glucosyl-(1<->1')-ceramide(d20:1(4E))(1-)
Parent class: beta-D-galactosyl-(1->3)-N-acetyl-beta-D-galactosaminyl-(1->4)-[alpha-N-glycoloylneuraminosyl-(2->3)]-beta-D-galactosyl-(1->3)-N-acetyl-beta-D-galactosaminyl-(1->4)-beta-D-galactosyl-(1->4)-beta-D-glucosyl-(11')-ceramide(1-)
Formula: C72H122N4O42R
SMILES: O[C@H]1[C@H]([C@H](O[C@H]([C@@H]1O)O[C@@H]2[C@H](O[C@@H](OC[C@@H]([C@@H](/C=C/CCCCCCCCCCCCCCC)O)NC(=O)*)[C@@H]([C@H]2O)O)CO)CO)O[C@H]3[C@@H]([C@H]([C@@H](O)[C@H](O3)CO)O[C@@H]4O[C@@H]([C@@H]([C@@H]([C@H]4O)O[C@]5(O[C@]([C@@H]([C@H](C5)O)NC(CO)=O)([C@@H]([C@@H](CO)O)O)[H])C([O-])=O)O[C@H]6[C@@H]([C@H]([C@@H](O)[C@H](O6)CO)O[C@H]7[C@@H]([C@@H](O)[C@H]([C@H](O7)CO)O)O)NC(C)=O)CO)NC(C)=O
ChEBI: CHEBI:141987
Lipid structures in the class: 85